Possible Homo sapiens genes, matched automatically to the figure's text: CASP1, CASP2, CASP8, CASP9, CASP14, CASP12, CASP3, CASP4, CASP5, CASP6, CASP7, CASP10, PIK3CA, PIK3CG, PIK3R3, PIK3R4, PIK3CB, PIK3CD, PIK3R5, PIK3R6, CHUK, IKBKG, IKBKB, NFKB1, NFKB2, REL, RELA, RELB, AKT2, AKT3, AKT1

Caption: Possible mechanisms responsible for the effect of APD treatment on SAP. Once SAP occurs, toxic substances in PAAF can activate PI3K/AKT signaling pathway in the pancreatic tissue during SAP, which subsequently regulate the expression of apoptosis-related genes via nuclear intervention of the downstream signal molecular NF-κB. These events inhibit cell apoptosis and aggravate the progression of acute pancreatitis. After APD treatment, toxic substances in PAAF were removed, resulting in a significant decline in the activation of PI3K/AKT signaling pathway. The inhibiton of PI3K/AKT signaling will enhance cell apoptosis in pancreatic tissues, and ultimately exerts a protective role on pancreatic injury induced by SAP
Paper: Abdominal paracentesis drainage attenuates severe acute pancreatitis by enhancing cell apoptosis via PI3K/AKT signaling pathway. Chen Luo, et al. Apoptosis. 2020;25(3):290-303. PMC7181427, Fig. 8
Pathway figure: Possible mechanisms responsible for the effect of APD treatment on SAP
